Ubiquinone biosynthesis in Bos taurus (Bovine)

Class: Cofactor biosynthesis

Member: 4-hydroxybenzoate polyprenyltransferase, mitochondrial, gene COQ2, UniProt Q2KIQ4, EC 2.5.1.39
  an all-trans-polyprenyl diphosphate + 4-hydroxybenzoate => a 4-hydroxy-3-(all-trans-polyprenyl)benzoate + diphosphate [RHEA:44504]
  all-trans-decaprenyl diphosphate + 4-hydroxybenzoate => 4-hydroxy-3-(all-trans-decaprenyl)benzoate + diphosphate [RHEA:44564]
  all-trans-nonaprenyl diphosphate + 4-hydroxybenzoate => 4-hydroxy-3-(all-trans-nonaprenyl)benzoate + diphosphate [RHEA:17709]
  Cofactors: Mg(2+)
  Location: Mitochondrion inner membrane; Multi-pass membrane protein; Matrix side
  Function: Mediates the second step in the final reaction sequence of coenzyme Q (CoQ) biosynthesis. Catalyzes the prenylation of para-hydroxybenzoate (PHB) with an all-trans polyprenyl donor (such as all-trans-decaprenyl diphosphate). The length of the polyprenyl side chain varies depending on the species, in humans, the side chain is comprised of 10 isoprenyls (decaprenyl) producing CoQ10 (also known as ubiquinone), whereas rodents predominantly generate CoQ9. However, this specificity is not complete, human tissues have low amounts of CoQ9 and rodent organs contain some CoQ10. Plays a central role in the biosynthesis of CoQ10. CoQ10 is a vital molecule that transports electrons from mitochondrial respiratory chain complexes. CoQs also function as cofactors for uncoupling protein and play a role as regulators of the extracellularly-induced ceramide-dependent apoptotic pathway (By similarity). Regulates mitochondrial permeability transition pore (mPTP) opening and ROS production (pivotal events in cell death) in a tissue specific manner (By similarity).
  Evidence for the pathway: by similarity
Member: Ubiquinone biosynthesis O-methyltransferase, mitochondrial, gene COQ3, UniProt Q3T131, EC 2.1.1.64, 2.1.1.-, 2.1.1.114
  3,4-dihydroxy-5-(all-trans-decaprenyl)benzoate + S-adenosyl-L-methionine = 4-hydroxy-3-methoxy-5-(all-trans-decaprenyl)benzoate + S-adenosyl-L-homocysteine + H(+) [RHEA:44492]
  a 3-demethylubiquinone + S-adenosyl-L-methionine = a ubiquinone + S-adenosyl-L-homocysteine [RHEA:81215]
  3-demethylubiquinol-10 + S-adenosyl-L-methionine = ubiquinol-10 + S-adenosyl-L-homocysteine + H(+) [RHEA:44412]
  Cofactors: Mg(2+)
  Location: Mitochondrion inner membrane; Peripheral membrane protein; Matrix side
  Evidence for the pathway: by sequence model
Member: Ubiquinone biosynthesis protein COQ4 homolog, mitochondrial, gene COQ4, UniProt Q05B52, EC 4.1.1.130
  4-hydroxy-3-methoxy-5-(all-trans-decaprenyl)benzoate + H(+) = 2-methoxy-6-(all-trans-decaprenyl)phenol + CO2 [RHEA:81275]
  Cofactors: Zn(2+)
  Location: Mitochondrion inner membrane; Peripheral membrane protein; Matrix side
  Function: Lyase that catalyzes the C1-decarboxylation of 4-hydroxy-3-methoxy-5-(all-trans-decaprenyl)benzoic acid into 2-methoxy-6-(all-trans-decaprenyl)phenol during ubiquinone biosynthesis.
  Evidence for the pathway: by sequence model
Member: 2-methoxy-6-polyprenyl-1,4-benzoquinol methylase, mitochondrial, gene COQ5, UniProt Q0P5A2, EC 2.1.1.201
  2-methoxy-6-(all-trans-decaprenyl)benzene-1,4-diol + S-adenosyl-L-methionine = 5-methoxy-2-methyl-3-(all-trans-decaprenyl)benzene-1,4-diol + S-adenosyl-L-homocysteine + H(+) [RHEA:44764]
  Location: Mitochondrion inner membrane; Peripheral membrane protein; Matrix side
  Evidence for the pathway: by sequence model
Member: Ubiquinone biosynthesis monooxygenase COQ6, mitochondrial, gene COQ6, UniProt Q2KIL4, EC 1.14.15.45, 1.14.15.46
  4-hydroxy-3-(all-trans-decaprenyl)benzoate + 2 reduced [2Fe-2S]-[ferredoxin] + O2 + 2 H(+) = 3,4-dihydroxy-5-(all-trans-decaprenyl)benzoate + 2 oxidized [2Fe-2S]-[ferredoxin] + H2O [RHEA:81259]
  2-methoxy-6-(all-trans-decaprenyl)phenol + 2 reduced [2Fe-2S]-[ferredoxin] + O2 + 2 H(+) = 2-methoxy-6-(all-trans-decaprenyl)benzene-1,4-diol + 2 oxidized [2Fe-2S]-[ferredoxin] + H2O [RHEA:81295]
  Cofactors: FAD
  Location: Mitochondrion inner membrane; Peripheral membrane protein; Matrix side. Golgi apparatus. Cell projection
  Function: FAD-dependent monooxygenase required for two non-consecutive steps during ubiquinone biosynthesis. Required for the C5-ring hydroxylation during ubiquinone biosynthesis by catalyzing the hydroxylation of 4-hydroxy-3-(all-trans-decaprenyl)benzoic acid to 3,4-dihydroxy-5-(all-trans-decaprenyl)benzoic acid. Also acts downstream of COQ4, for the C1-hydroxylation during ubiquinone biosynthesis by catalyzing the hydroxylation of 2-methoxy-6-(all-trans-decaprenyl)phenol to 2-methoxy-6-(all-trans-decaprenyl)benzene-1,4-diol. The electrons required for the hydroxylation reaction are funneled indirectly to COQ6 from NADPH via a ferredoxin/ferredoxin reductase system composed of FDX2 and FDXR.
  Evidence for the pathway: by sequence model
Member: NADPH-dependent 3-demethoxyubiquinone 3-hydroxylase, mitochondrial, gene COQ7, UniProt Q2TBW2, EC 1.14.13.253
  a 5-methoxy-2-methyl-3-(all-trans-polyprenyl)benzoquinone + NADH + O2 => a 3-demethylubiquinone + NAD(+) + H2O [RHEA:81211]
  Cofactors: Fe cation
  Location: Mitochondrion inner membrane; Peripheral membrane protein; Matrix side
  Evidence for the pathway: by sequence model
Member: Atypical kinase COQ8A, mitochondrial, gene COQ8A, UniProt Q29RI0, EC 2.7.-.-
  Regulation: Autoinhibited by the N-terminal domain, containing the KxGQ motif, that completely occludes the typical substrate binding pocket. Nucleotide-binding relieves inhibition.
  Location: Mitochondrion membrane; Single-pass membrane protein
  Function: Atypical kinase involved in the biosynthesis of coenzyme Q, also named ubiquinone, an essential lipid-soluble electron transporter for aerobic cellular respiration (By similarity). Its substrate specificity is still unclear: may act as a protein kinase that mediates phosphorylation of COQ3 (By similarity). According to other reports, acts as a small molecule kinase, possibly a lipid kinase that phosphorylates a prenyl lipid in the ubiquinone biosynthesis pathway, as suggested by its ability to bind coenzyme Q lipid intermediates (By similarity). However, the small molecule kinase activity was not confirmed by another publication (By similarity). Shows an unusual selectivity for binding ADP over ATP (By similarity).
  Evidence for the pathway: by similarity
Member: Ubiquinone biosynthesis protein COQ9, mitochondrial, gene COQ9, UniProt Q2NL34
  Location: Mitochondrion
  Function: Membrane-associated protein that warps the membrane surface to access and bind aromatic isoprenes with high specificity, including ubiquinone (CoQ) isoprene intermediates and presents them directly to COQ7, therefore facilitating the COQ7-mediated hydroxylase step. Participates in the biosynthesis of coenzyme Q, also named ubiquinone, an essential lipid-soluble electron transporter for aerobic cellular respiration.
  Evidence for the pathway: by similarity
Member: NAD(P)H oxidoreductase RTN4IP1, mitochondrial, gene RTN4IP1, UniProt Q0VC50, EC 1.6.5.-
  a 3-demethylubiquinone + NADH + 2 H(+) = a 3-demethylubiquinol + NAD(+) [RHEA:83235]
  a 3-demethylubiquinone + NADPH + 2 H(+) = a 3-demethylubiquinol + NADP(+) [RHEA:83239]
  3-demethylubiquinone-10 + NADH + 2 H(+) = 3-demethylubiquinol-10 + NAD(+) [RHEA:83243]
  3-demethylubiquinone-10 + NADPH + 2 H(+) = 3-demethylubiquinol-10 + NADP(+) [RHEA:83247]
  Location: Mitochondrion matrix. Mitochondrion outer membrane
  Function: NAD(P)H oxidoreductase involved in the ubiquinone biosynthetic pathway. Required for the O-methyltransferase activity of COQ3 (By similarity). Able to catalyze the oxidoreduction of 3-demethylubiquinone into 3-demethylubiquinol in vitro (By similarity). However, it is unclear if 3-demethylubiquinone constitutes a substrate in vivo (By similarity). May also play a role in the regulation of retinal ganglion cell (RGC) neurite outgrowth, and hence in the development of the inner retina and optic nerve. Appears to be a potent inhibitor of regeneration following spinal cord injury (By similarity).
  Evidence for the pathway: by similarity
